Phosphatidylinositol signaling system in Ogataea polymorpha
Subsystem of hanpo-GEM, a genome-scale metabolic model of Ogataea polymorpha. It holds 33 reactions and 7 genes.

reaction | equation | compartment | EC | gene rule | PMID
r_0074: 4PP-IP5 pyrophosphorylation to 4,5-PP2-IP4 | 4-diphospho-1D-myo-inositol pentakisphosphate + ATP + 2 H+ → 4,5-bis(diphospho)-1D-myo-inositol tetrakisphosphate + ADP + H2O | cytoplasm | 2.7.4.21 | Hanpo2_17477 | 17412958
r_0083: 5-diphosphoinositol-1,2,3,4,6-pentakisphosphate synthase | ATP + H+ + myo-inositol hexakisphosphate → 5-diphospho-1D-myo-inositol pentakisphosphate + ADP | cytoplasm | 2.7.4.21 | Hanpo2_17477 | 11956213
r_0093: 6PP-IP5 pyrophosphorylation to 5,6-PP2-IP4 | 6-diphospho-1D-myo-inositol pentakisphosphate + ATP + 2 H+ → 5,6-bis(diphospho)-1D-myo-inositol tetrakisphosphate + ADP + H2O | cytoplasm | 2.7.4.21 | Hanpo2_17477 | 17412958
r_0358: diphosphoinositol-1,3,4,6-tetrakisphosphate synthase | ATP + 5 H+ + myo-inositol 1,3,4,5,6-pentakisphosphate + 2 phosphate → 5,6-bis(diphospho)-1D-myo-inositol tetrakisphosphate + ADP + 2 H2O | cytoplasm | 2.7.4.21 | Hanpo2_17477 | 11956213
r_0757: myo-inositol 1-phosphatase | 1D-myo-inositol 1-phosphate + H2O → myo-inositol + phosphate | cytoplasm | 3.1.3.25 | INM2 or INM1 | 10844654
r_2852: phosphatidylinositol 3-kinase (1-16:0, 2-16:1), vacuolar membrane | 1-phosphatidyl-1D-myo-inositol (1-16:0, 2-16:1) + ATP → H+ + ADP + 1-phosphatidyl-1D-myo-inositol 3-phosphate (1-16:0, 2-16:1) | vacuolar membrane | 2.7.1.137, 2.7.11.1 | OLD_sce_YBR097W and Hanpo2_93981 | 22345606
r_2853: phosphatidylinositol 3-kinase (1-16:1, 2-16:1), vacuolar membrane | ATP + 1-phosphatidyl-1D-myo-inositol (1-16:1, 2-16:1) → H+ + ADP + 1-phosphatidyl-1D-myo-inositol 3-phosphate (1-16:1, 2-16:1) | vacuolar membrane | 2.7.1.137, 2.7.11.1 | OLD_sce_YBR097W and Hanpo2_93981 | 22345606
r_2854: phosphatidylinositol 3-kinase (1-18:0, 2-16:1), vacuolar membrane | ATP + 1-phosphatidyl-1D-myo-inositol (1-18:0, 2-16:1) → H+ + ADP + 1-phosphatidyl-1D-myo-inositol 3-phosphate (1-18:0, 2-16:1) | vacuolar membrane | 2.7.1.137, 2.7.11.1 | OLD_sce_YBR097W and Hanpo2_93981 | 22345606
r_2855: phosphatidylinositol 3-kinase (1-18:1, 2-16:1), vacuolar membrane | ATP + 1-phosphatidyl-1D-myo-inositol (1-18:1, 2-16:1) → H+ + ADP + 1-phosphatidyl-1D-myo-inositol 3-phosphate (1-18:1, 2-16:1) | vacuolar membrane | 2.7.1.137, 2.7.11.1 | OLD_sce_YBR097W and Hanpo2_93981 | 22345606
r_2856: phosphatidylinositol 3-kinase (1-16:0, 2-18:1), vacuolar membrane | ATP + 1-phosphatidyl-1D-myo-inositol (1-16:0, 2-18:1) → H+ + ADP + 1-phosphatidyl-1D-myo-inositol 3-phosphate (1-16:0, 2-18:1) | vacuolar membrane | 2.7.1.137, 2.7.11.1 | OLD_sce_YBR097W and Hanpo2_93981 | 22345606
r_2857: phosphatidylinositol 3-kinase (1-16:1, 2-18:1), vacuolar membrane | ATP + 1-phosphatidyl-1D-myo-inositol (1-16:1, 2-18:1) → H+ + ADP + 1-phosphatidyl-1D-myo-inositol 3-phosphate (1-16:1, 2-18:1) | vacuolar membrane | 2.7.1.137, 2.7.11.1 | OLD_sce_YBR097W and Hanpo2_93981 | 22345606
r_2858: phosphatidylinositol 3-kinase (1-18:0, 2-18:1), vacuolar membrane | ATP + 1-phosphatidyl-1D-myo-inositol (1-18:0, 2-18:1) → H+ + ADP + 1-phosphatidyl-1D-myo-inositol 3-phosphate (1-18:0, 2-18:1) | vacuolar membrane | 2.7.1.137, 2.7.11.1 | OLD_sce_YBR097W and Hanpo2_93981 | 22345606
r_2859: phosphatidylinositol 3-kinase (1-18:1, 2-18:1), vacuolar membrane | ATP + 1-phosphatidyl-1D-myo-inositol (1-18:1, 2-18:1) → H+ + ADP + 1-phosphatidyl-1D-myo-inositol 3-phosphate (1-18:1, 2-18:1) | vacuolar membrane | 2.7.1.137, 2.7.11.1 | OLD_sce_YBR097W and Hanpo2_93981 | 22345606
r_3082: PI 4,5-P2 phospholipase C (1-16:0, 2-16:1), cytoplasm | H2O + 1-phosphatidyl-1D-myo-inositol 4,5-bisphosphate (1-16:0, 2-16:1) → H+ + diglyceride (1-16:0, 2-16:1) + 1D-myo-inositol 1,4,5-trisphosphate | cytoplasm | 3.1.4.11 | Hanpo2_101240 | 17382260
r_3083: PI 4,5-P2 phospholipase C (1-16:1, 2-16:1), cytoplasm | H2O + 1-phosphatidyl-1D-myo-inositol 4,5-bisphosphate (1-16:1, 2-16:1) → H+ + 1D-myo-inositol 1,4,5-trisphosphate + diglyceride (1-16:1, 2-16:1) | cytoplasm | 3.1.4.11 | Hanpo2_101240 | 17382260
r_3084: PI 4,5-P2 phospholipase C (1-18:0, 2-16:1), cytoplasm | H2O + 1-phosphatidyl-1D-myo-inositol 4,5-bisphosphate (1-18:0, 2-16:1) → H+ + 1D-myo-inositol 1,4,5-trisphosphate + diglyceride (1-18:0, 2-16:1) | cytoplasm | 3.1.4.11 | Hanpo2_101240 | 17382260
r_3085: PI 4,5-P2 phospholipase C (1-18:1, 2-16:1), cytoplasm | H2O + 1-phosphatidyl-1D-myo-inositol 4,5-bisphosphate (1-18:1, 2-16:1) → H+ + 1D-myo-inositol 1,4,5-trisphosphate + diglyceride (1-18:1, 2-16:1) | cytoplasm | 3.1.4.11 | Hanpo2_101240 | 17382260
r_3086: PI 4,5-P2 phospholipase C (1-16:0, 2-18:1), cytoplasm | H2O + 1-phosphatidyl-1D-myo-inositol 4,5-bisphosphate (1-16:0, 2-18:1) → H+ + 1D-myo-inositol 1,4,5-trisphosphate + diglyceride (1-16:0, 2-18:1) | cytoplasm | 3.1.4.11 | Hanpo2_101240 | 17382260
r_3087: PI 4,5-P2 phospholipase C (1-16:1, 2-18:1), cytoplasm | H2O + 1-phosphatidyl-1D-myo-inositol 4,5-bisphosphate (1-16:1, 2-18:1) → H+ + 1D-myo-inositol 1,4,5-trisphosphate + diglyceride (1-16:1, 2-18:1) | cytoplasm | 3.1.4.11 | Hanpo2_101240 | 17382260
r_3088: PI 4,5-P2 phospholipase C (1-18:0, 2-18:1), cytoplasm | H2O + 1-phosphatidyl-1D-myo-inositol 4,5-bisphosphate (1-18:0, 2-18:1) → H+ + 1D-myo-inositol 1,4,5-trisphosphate + diglyceride (1-18:0, 2-18:1) | cytoplasm | 3.1.4.11 | Hanpo2_101240 | 17382260
r_3089: PI 4,5-P2 phospholipase C (1-18:1, 2-18:1), cytoplasm | H2O + 1-phosphatidyl-1D-myo-inositol 4,5-bisphosphate (1-18:1, 2-18:1) → H+ + 1D-myo-inositol 1,4,5-trisphosphate + diglyceride (1-18:1, 2-18:1) | cytoplasm | 3.1.4.11 | Hanpo2_101240 | 17382260
r_3090: PI 4,5-P2 phospholipase C (1-16:0, 2-16:1), nucleus | H2O + 1-phosphatidyl-1D-myo-inositol 4,5-bisphosphate (1-16:0, 2-16:1) → 1D-myo-inositol 1,4,5-trisphosphate + H+ + diglyceride (1-16:0, 2-16:1) | nucleus | 3.1.4.11 | Hanpo2_101240 | 17382260
r_0574: inositol-1,4,5-triphosphate 6-kinase, nucleus | 1D-myo-inositol 1,4,5-trisphosphate + ATP + H+ → 1D-myo-inositol 1,4,5,6-tetrakisphosphate + ADP | nucleus | 2.7.1.151 | Hanpo2_15319 | 11956213
r_0573: inositol-1,4,5,6- tetrakisphosphate 3-kinase, nucleus | 1D-myo-inositol 1,4,5,6-tetrakisphosphate + ATP + H+ → ADP + myo-inositol 1,3,4,5,6-pentakisphosphate | nucleus | 2.7.1.151 | Hanpo2_15319 | 11956213
r_0575: inositol-1,4,5-trisphosphate 3-kinase, nucleus | 1D-myo-inositol 1,4,5-trisphosphate + ATP + H+ → 1D-myo-inositol 1,3,4,5-tetrakisphosphate + ADP | nucleus | 2.7.1.151 | Hanpo2_15319 | 11956213
r_0572: inositol-1,3,4,5-triphosphate 6-kinase, nucleus | 1D-myo-inositol 1,3,4,5-tetrakisphosphate + ATP + H+ → ADP + myo-inositol 1,3,4,5,6-pentakisphosphate | nucleus | 2.7.1.151 | Hanpo2_15319 | 11956213
r_3091: PI 4,5-P2 phospholipase C (1-16:1, 2-16:1), nucleus | H2O + 1-phosphatidyl-1D-myo-inositol 4,5-bisphosphate (1-16:1, 2-16:1) → 1D-myo-inositol 1,4,5-trisphosphate + H+ + diglyceride (1-16:1, 2-16:1) | nucleus | 3.1.4.11 | Hanpo2_101240 | 17382260
r_3092: PI 4,5-P2 phospholipase C (1-18:0, 2-16:1), nucleus | H2O + 1-phosphatidyl-1D-myo-inositol 4,5-bisphosphate (1-18:0, 2-16:1) → 1D-myo-inositol 1,4,5-trisphosphate + H+ + diglyceride (1-18:0, 2-16:1) | nucleus | 3.1.4.11 | Hanpo2_101240 | 17382260
r_3093: PI 4,5-P2 phospholipase C (1-18:1, 2-16:1), nucleus | H2O + 1-phosphatidyl-1D-myo-inositol 4,5-bisphosphate (1-18:1, 2-16:1) → 1D-myo-inositol 1,4,5-trisphosphate + H+ + diglyceride (1-18:1, 2-16:1) | nucleus | 3.1.4.11 | Hanpo2_101240 | 17382260
r_3094: PI 4,5-P2 phospholipase C (1-16:0, 2-18:1), nucleus | H2O + 1-phosphatidyl-1D-myo-inositol 4,5-bisphosphate (1-16:0, 2-18:1) → 1D-myo-inositol 1,4,5-trisphosphate + H+ + diglyceride (1-16:0, 2-18:1) | nucleus | 3.1.4.11 | Hanpo2_101240 | 17382260
r_3095: PI 4,5-P2 phospholipase C (1-16:1, 2-18:1), nucleus | H2O + 1-phosphatidyl-1D-myo-inositol 4,5-bisphosphate (1-16:1, 2-18:1) → 1D-myo-inositol 1,4,5-trisphosphate + H+ + diglyceride (1-16:1, 2-18:1) | nucleus | 3.1.4.11 | Hanpo2_101240 | 17382260
r_3096: PI 4,5-P2 phospholipase C (1-18:0, 2-18:1), nucleus | H2O + 1-phosphatidyl-1D-myo-inositol 4,5-bisphosphate (1-18:0, 2-18:1) → 1D-myo-inositol 1,4,5-trisphosphate + H+ + diglyceride (1-18:0, 2-18:1) | nucleus | 3.1.4.11 | Hanpo2_101240 | 17382260
r_3097: PI 4,5-P2 phospholipase C (1-18:1, 2-18:1), nucleus | H2O + 1-phosphatidyl-1D-myo-inositol 4,5-bisphosphate (1-18:1, 2-18:1) → 1D-myo-inositol 1,4,5-trisphosphate + H+ + diglyceride (1-18:1, 2-18:1) | nucleus | 3.1.4.11 | Hanpo2_101240 | 17382260

Genes: Hanpo2_17477, Hanpo2_15319, INM2, INM1, OLD_sce_YBR097W, Hanpo2_93981, Hanpo2_101240